TPP - Alteromonadales
Alteromonadales, RegPrecise 3

Regulator family: RF00059
Regulator type: RNA regulatory element
Genomes: Pseudoalteromonas tunicata D2 (6 genes); Alteromonadales bacterium TW-7 (6 genes); Colwellia psychrerythraea 34H (8 genes); Idiomarina loihiensis L2TR (10 genes); Idiomarina baltica OS145 (4 genes); Pseudoalteromonas haloplanktis TAC125 (6 genes); Glaciecola sp. HTCC2999 (1 genes); Alteromonas macleodii 'Deep ecotype' (10 genes); Pseudoalteromonas atlantica T6c (10 genes)

Regulated gene orthologs, most conserved first:
- thiC (Thiamin biosynthesis protein ThiC): 7 of 9 genomes (PTD2_07759, ATW7_18600, CPS_0250, IL0765, PSHAa0480, MADE_00146, Patl_1931)
- thiS (Sulfur carrier protein ThiS): 7 of 9 genomes (PTD2_07769, ATW7_18610, CPS_0252, IL0768, PSHAa0482, MADE_00143, Patl_1933)
- thiG (Thiazole biosynthesis protein ThiG): 7 of 9 genomes (PTD2_07774, ATW7_18615, CPS_0253, IL0769, PSHAa0483, MADE_00142, Patl_1934)
- thiDE (Phosphomethylpyrimidine kinase (EC 2.7.4.7) / Thiamin-phosphate pyrophosphorylase (EC 2.5.1.3)): 6 of 9 genomes (PTD2_07779, ATW7_18620, IL0766, PSHAa0484, MADE_00145, Patl_1935)
- thiF (Sulfur carrier protein adenylyltransferase ThiF): 6 of 9 genomes (PTD2_07784, ATW7_18625, IL0767, PSHAa0485, MADE_00144, Patl_1936)
- omp_thi (predicted thiamin-specific outer membrane transporter, TonB-dependent): 6 of 9 genomes (CPS_0067, IL2358, OS145_08472, GHTCC_010100011239, MADE_02805, Patl_1344)
- thiO (Glycine oxidase ThiO (EC 1.4.3.19)): 5 of 9 genomes (PTD2_07764, ATW7_18605, CPS_0251, PSHAa0481, Patl_1932)
- ykoF (Thiamin/hydroxymethyl pyrimidine-binding YkoF, putative): 5 of 9 genomes (CPS_0066, IL2357, OS145_08467, MADE_02804, Patl_1345)
- pnuT (Predicted thiamin transporter PnuT): 5 of 9 genomes (CPS_0065, IL2356, OS145_08462, MADE_02803, Patl_1346)
- PF01636 (Putative thiamine kinase, PnuT-associated, THI-regulated): 5 of 9 genomes (CPS_0064, IL2355, OS145_08457, MADE_02802, Patl_1347)
- thiH (2-iminoacetate synthase (EC 1.3.99.n2)): 2 of 9 genomes (IL0770, MADE_00141)
